MNXR187954: reaction in the MetaNetX namespace

Reaction: D-phenylalanyl-[gramicidin-S synthetase] (MNXM11292) + diphosphate (MNXM11) + AMP (MNXM728294) = ATP (MNXM3) + ACP (MNXM740696) + L-phenylalanine (MNXM741664)
Not balanced or not checked.
Compounds:
- D-phenylalanyl-[gramicidin-S synthetase] (MNXM11292; metacycM:D-Phenylalanyl-Acps), C23H35N4O9PS*2, charge 0, SMILES [*]N[C@@H](COP(=O)([O-])OCC(C)(C)[C@@H](O)C(=O)NCCC(=O)NCCSC(=O)[C@H]([NH3+])CC1=CC=CC=C1)C([*])=O
- diphosphate (MNXM11; chebi:33019), HO7P2, charge -3, SMILES [H]OP(=O)([O-])OP(=O)([O-])[O-]
- AMP (MNXM728294; chebi:456215), C10H12N5O7P, charge -2, SMILES NC1=NC=NC2=C1N=CN2[C@@H]1O[C@H](COP(=O)([O-])[O-])[C@@H](O)[C@H]1O
- ATP (MNXM3; chebi:30616), C10H12N5O13P3, charge -4, SMILES NC1=NC=NC2=C1N=CN2[C@@H]1O[C@H](COP(=O)([O-])OP(=O)([O-])OP(=O)([O-])[O-])[C@@H](O)[C@H]1O
- ACP (MNXM740696; seedM:cpd11493)
- L-phenylalanine (MNXM741664; chebi:58095), C9H11NO2, charge 0, SMILES [NH3+][C@@H](CC1=CC=CC=C1)C(=O)[O-]

The same reaction in each source database:
- ModelSEED rxn48359: ATP + L-Phenylalanine + ACP = PPi + AMP + (3R)-3-amino-4-phenylbutan-2-one-[NRPS-pcp]
